# hsa-miR-609

Organism: Mus musculus
Source: miRTarBase
Content: experimentally tested microRNA to target interactions; genes are those of the organism named

Weak evidence from HITS-CLIP聽, PMID 24038734 (1):
- Tgfbr3 (transforming growth factor, beta receptor III)
